Schema for the signaling pathway regulated by NHERF
PTH and PTHrP Signaling in Osteoblasts. Nabanita S. Datta, et al. Cell Signal. ;21(8):1245-1254. PMC2723940, F3

A schema for the signaling pathway regulated by NHERF. Upper panel shows the dominant cAMP signaling pathways in most cells. Lower panel illustrates how NHERF shift signaling from adenylate cyclase (AC) dominance to phospholipace C (PLC) dominance.

Text mining of the figure suggests these Homo sapiens genes: PRKD3, PLCB4, PLCE1, PRKCZ, PLCD3, PRKAR1B, PRKAR2A, PRKAR2B, PRKCE, PRKCG, PRKCH, PLCB1, PRKCQ, ADCY6, PLCB2, PRKCI, PLCB3, PRKAR1A, PRKACA, CREB3, PLCD1, PLCG1, ADCY1, ADCY2, ADCY3, ADCY5, JUN, ADCY7, ADCY8, JUND, FOSL1, PRKACB, RP9, ADCY9, ADCY4, ADCY10, PRKCD, PLCD4, PLCZ1, FOSL2, CREB3L4, JUNB, CREB5, PRKACG, ATF2, CREB3L3, PRKCA, PRKCB, CREB1, PLCG2, FOSB, FOS, CREM, ATF1, CREB3L2, CREB3L1
